Lactate‐linked transcriptional and chromatin remodelling mechanisms in granulosa cells during physiological follicular development and PCOS
Lactate metabolism and lactylation in female reproductive diseases: From metabolic rewiring to biomarkers and translational therapeutics. Jiajun Qiao, et al. Clin Transl Med. 2026 Jun;16(6). PMC13269852, F4

Lactate‐linked transcriptional and chromatin remodelling mechanisms in granulosa cells during physiological follicular development and PCOS. (A) Under physiological stimulation, FSH activates FSHR and the cAMP‐dependent signalling pathway in granulosa cells. FSH‐driven glucose uptake and glycolysis increase lactate production, which supports CREB lactylation at lysine 136. CREB K136 lactylation facilitates CBP/p300 recruitment and promotes gene expression programs required for granulosa‐cell proliferation, differentiation and follicular development. During luteinisation, LH/hCG signalling through LHCGR and hypoxia‐associated glycolytic activation may further increase lactate production and histone lactylation, supporting progesterone synthesis and granulosa‐cell luteinisation. (B) In PCOS granulosa cells, high androgens/DHT activate AR‐related signalling and ERK1/2 phosphorylation, promoting PKM2 nuclear translocation. Nuclear PKM2, together with increased glycolytic lactate production, is associated with increased H3K9la and H3K18la. These histone lactylation marks may remodel three‐dimensional genome organisation, including B‐to‐A compartment switching, CTCF‐anchor disruption, TAD fusion and the formation of new enhancer–promoter loops. These chromatin changes activate steroidogenic genes such as CYP17A1 and CYP11A1, contributing to increased androgen synthesis, hyperandrogenaemia, anovulation or ovulatory dysfunction and impaired luteal formation. Notation: Solid arrows denote experimentally supported or established pathways. Red upward arrows indicate increased expression, abundance, activity or modification level. Red ‘Kla’ circles indicate lysine lactylation; ‘P’ indicates phosphorylation. Abbreviations: FSH, follicle‐stimulating hormone; FSHR, FSH receptor; LH, luteinising hormone; hCG, human chorionic gonadotropin; LHCGR, LH/hCG receptor; cAMP, cyclic adenosine monophosphate; CREB, cAMP response element‐binding protein; K136la, lysine 136 lactylation; CBP, CREB‐binding protein; p300, E1A‐binding protein p300; GCs, granulosa cells; PCOS, polycystic ovary syndrome; DHT, dihydrotestosterone; AR, androgen receptor; ERK1/2, extracellular signal‐regulated kinase 1/2; PKM2, pyruvate kinase M2; H3K9la, histone H3 lysine 9 lactylation; H3K18la, histone H3 lysine 18 lactylation; CTCF, CCCTC‐binding factor; TADs, topologically associating domains; CYP17A1, cytochrome P450 family 17 subfamily A member 1; CYP11A1, cytochrome P450 family 11 subfamily A member 1

Text mining of the figure suggests these Homo sapiens genes: FSHR, SLC2A1, LHCGR, ATP8A2, CREB1, CREB3, CREB5, CREB3L1, CREB3L2, CREB3L3, CREB3L4, CREM, ATF1, ATF2, CREBBP, EIF4E, OPN1LW, PAG1, PCBP4, EP300, H1-0, H1-1, H1-2, H1-3, H1-4, H1-5, H1-6, H1-7, H1-8, H1-10, H2AB1, H2AJ, H2AZ2, H2AX, MACROH2A1, MACROH2A2, H2AZ1, H2AC1, H2AC6, H2AC7, H2AC12, H2AC14, H2AC21, H2AC20, H2AC25, H2BC1, H2BC3, H2BC5, H2BC9, H2BC11, H2BC12, H2BC13, H2BC14, H2BC15, H2BC17, H2BC18, H2BC19P, H2BC20P, H2BC21, H2BC26, H2BC12L, H2BW2, H2BW1, H3-4, H3-5, H4C7, GCLC, UGCG, MAPK1, MAPK3, PKM, PKLR, CAMP
